Left side:
- (9Z,12Z,15Z,18Z,21Z)-tetracosapentaenoyl-CoA [(9Z,12Z,15Z,18Z,21Z)-tetracosapentaenoyl-CoA(4−)]: CHEBI:74083; formula C45H68N7O17P3S, charge -4; SMILES CC/C=C\C/C=C\C/C=C\C/C=C\C/C=C\CCCCCCCC(=O)SCCNC(=O)CCNC(=O)[C@H](O)C(C)(C)COP(=O)([O-])OP(=O)([O-])OC[C@H]1O[C@@H](n2cnc3c(N)ncnc32)[C@H](O)[C@@H]1OP(=O)([O-])[O-]
- O2 [dioxygen]: CHEBI:15379; formula O2, charge 0; SMILES O=O
- 2 x Fe(II)-[cytochrome b5]: GENERIC:10438; reactive part Fe(2+) (CHEBI:29033)
- 2 x H(+) [hydron]: CHEBI:15378; formula H, charge 1; SMILES [H+]
Right side:
- (6Z,9Z,12Z,15Z,18Z,21Z)-tetracosahexaenoyl-CoA [(6Z,9Z,12Z,15Z,18Z,21Z)-tetracosahexaenoyl-CoA(4−)]: CHEBI:74086; formula C45H66N7O17P3S, charge -4; SMILES CC/C=C\C/C=C\C/C=C\C/C=C\C/C=C\C/C=C\CCCCC(=O)SCCNC(=O)CCNC(=O)[C@H](O)C(C)(C)COP(=O)([O-])OP(=O)([O-])OC[C@H]1O[C@@H](n2cnc3c(N)ncnc32)[C@H](O)[C@@H]1OP(=O)([O-])[O-]
- 2 x Fe(III)-[cytochrome b5]: GENERIC:10439; reactive part Fe(3+) (CHEBI:29034)
- 2 x H2O [water]: CHEBI:15377; formula H2O, charge 0; SMILES O
Reaction SMILES (left to right): CC/C=C\C/C=C\C/C=C\C/C=C\C/C=C\CCCCCCCC(=O)SCCNC(=O)CCNC(=O)[C@H](O)C(C)(C)COP(=O)([O-])OP(=O)([O-])OC[C@H]1O[C@@H](N2C=NC3=C2N=CN=C3N)[C@H](O)[C@@H]1OP(=O)([O-])[O-].[Fe+2].[Fe+2].O=O.[H+].[H+]>>CC/C=C\C/C=C\C/C=C\C/C=C\C/C=C\C/C=C\CCCCC(=O)SCCNC(=O)CCNC(=O)[C@H](O)C(C)(C)COP(=O)([O-])OP(=O)([O-])OC[C@H]1O[C@@H](N2C=NC3=C2N=CN=C3N)[C@H](O)[C@@H]1OP(=O)([O-])[O-].[Fe+3].[Fe+3].[H]O[H].[H]O[H]
Status: approved, chemically balanced.

Enzymes curated in Swiss-Prot (7 proteins, 7 organisms):
- Rattus norvegicus (Rat): Fads2, Acyl-CoA 6-desaturase (Q9Z122; physiological direction left-to-right; experimental; PMID:11988075)
- Bos taurus (Bovine): FADS2, Acyl-CoA 6-desaturase (A4FV48; physiological direction left-to-right; by similarity)
- Homo sapiens (Human): FADS2, Acyl-CoA 6-desaturase (O95864; physiological direction left-to-right; by similarity)
- Macaca fascicularis (Crab-eating macaque) (Cynomolgus monkey): FADS2, Acyl-CoA 6-desaturase (Q4R749; physiological direction left-to-right; by similarity)
- Mus musculus (Mouse): Fads2, Acyl-CoA 6-desaturase (Q9Z0R9; physiological direction left-to-right; by similarity)
- Papio anubis (Olive baboon): FADS2, Acyl-CoA 6-desaturase (B8R1K0; physiological direction left-to-right; by similarity)
- Pongo abelii (Sumatran orangutan) (Pongo pygmaeus abelii): FADS2, Acyl-CoA 6-desaturase (Q5REA7; physiological direction left-to-right; by similarity)

Literature: PMID:22216341, PMID:11988075

These participants make up RHEA:36999: (9Z,12Z,15Z,18Z,21Z)-tetracosapentaenoyl-CoA + 2 Fe(II)-[cytochrome b5] + O2 + 2 H(+) = (6Z,9Z,12Z,15Z,18Z,21Z)-tetracosahexaenoyl-CoA + 2 Fe(III)-[cytochrome b5] + 2 H2O
